# ESR1-MTA1 complex

Organism: Homo sapiens
Source: CORUM
Cell line: in vitro
Purification: gst pull down; fluorescence microscopy
Reference: PMID 11146623

Metastatic-associated protein 1 (MTA1) is a gene product induced by heregulin-beta1 (HRG). HRG also promotes interaction of MTA1 with endogenous ESR1.

Subunits (2):
- MTA1 (metastasis associated 1): Metastasis-associated protein MTA1
- ESR1 (estrogen receptor 1): Estrogen receptor

Functions: nucleus; response to estradiol; cellular response to hormone stimulus; negative regulation of DNA-templated transcription
Drugs: Using luciferase reporter gene experiments in MCF-7 cells, it was shown that estradiol (E2) increases the activity of the ESR1-MTA1 complex (PMID: 11146623). Fulvestrant (ICI 182,780) inhibits complex acitvity. However, MTA1 inhibits ESR1 transactivation activity.
